MME (Homo sapiens): relations recorded in PhosphoSitePlus

MME has its phosphorylation controlled by CSNK2A1 [PMID 18578522, 20166139, 20957047, 21983960, 22767595, 23312004 and 3 more].